Relations of Homo sapiens D-Tagatose 1-phosphate in Recon X, through Pathway Commons
Pathway Commons derived these pairs by rule from the database's reactions. Any PMIDs belong to those reactions, and may not test the pair.

D-Tagatose 1-phosphate is produced from D-glyceraldehyde [PMID 2996495, 6284103, 6298387]; D-tagatose [PMID 2996495, 6284103, 6298387]; glycerone phosphate(2-) [PMID 2996495, 6284103, 6298387].
D-Tagatose 1-phosphate is used to produce D-glyceraldehyde [PMID 2996495, 6284103, 6298387]; glycerone phosphate(2-) [PMID 2996495, 6284103, 6298387].